ULBP2 (Homo sapiens): relations recorded in Comparative Toxicogenomics Database
Pathway Commons computed the links between genes from records about chemicals. Many just mean that two genes share a chemical or a treatment in the cited papers.

ULBP2 has its expression controlled by ATM [PMID 23445485].
ULBP2 is affected by 2-palmitoylglycerol [PMID 37199045]; 5-aza-2'-deoxycytidine [PMID 16367923]; Arsenic Trioxide [PMID 18463537, 26705709]; Copper [PMID 20971185]; N(alpha)-methyl-L-tryptophan [PMID 31054353]; Resveratrol [PMID 23445485]; acrylamide [PMID 32763439]; aflatoxin B1 [PMID 27153756]; aldehyde [PMID 25014914]; aristolochic acid A [PMID 33212167]; benzo[a]pyrene [PMID 27901495, 32234424]; benzo[a]pyrene diol epoxide I [PMID 19150397, 20382639]; bis(2-ethylhexyl) phthalate [PMID 31163220]; butanal [PMID 26079696]; cadmium atom [PMID 24376830]; caffeine [PMID 23445485]; cisplatin [PMID 19561079, 27392435]; cyclosporin A [PMID 20106945]; diazinon [PMID 22964155]; irinotecan [PMID 18927307]; methylmercury chloride [PMID 28001369]; naphthoquinone [PMID 23811387]; nickel atom [PMID 24768652, 25583101]; niclosamide [PMID 36318118]; paracetamol [PMID 21420995].
ULBP2 is affected by pentanal [PMID 26079696]; propanal [PMID 26079696]; quercetin [PMID 20386467]; silicon dioxide [PMID 25895662]; temozolomide [PMID 31758290]; valproic acid [PMID 19101580, 23179753, 29154799, 32060585].